# Terlipressin (USAN/INN)
KEGG drug D06672
Also called: Lucassin (TN)

Properties:
* Formula: C52H74N16O15S2
* Exact mass: 1226.4961
* Mol weight: 1227.38

Efficacy:
* Antidiuretic, Vasoconstrictor, Arginine vasopressin receptor agonist

Targets:
* AVPR1
* AVPR2

Pathways of the targets:
* Calcium signaling pathway (hsa04020)
* Neuroactive ligand-receptor interaction (hsa04080)
* Vascular smooth muscle contraction (hsa04270)
* Vasopressin-regulated water reabsorption (hsa04962)

Interactions:
* DDI search

Class:
* Cardiovascular agent
* DG01952  Vasopressin analog

Classification:
* Anatomical Therapeutic Chemical (ATC) classification > H SYSTEMIC HORMONAL PREPARATIONS, EXCL. SEX HORMONES AND INSULINS > H01 PITUITARY AND HYPOTHALAMIC HORMONES AND ANALOGUES > H01B POSTERIOR PITUITARY LOBE HORMONES > H01BA Vasopressin and analogues > H01BA04 Terlipressin
* Drug groups > Cardiovascular agent > DG01952  Vasopressin analog > DG00498  Terlipressin
* Target-based classification of drugs > G Protein-coupled receptors > Rhodopsin family > Vasopressin > AVPR1
* Target-based classification of drugs > G Protein-coupled receptors > Rhodopsin family > Vasopressin > AVPR2

Comment:
* Arg-vasopressin derivative
* ATC code: H01BA04
* Chemical structure group: DG00498
* Product (DG00498): D08571<US>

Cross-references:
* CAS: 14636-12-5
* PubChem: 47208323
* LigandBox: D06672
* NIKKAJI: J363.875H J55.735H
